Relations of Homo sapiens MTMR3 in Recon X, through Pathway Commons
Pathway Commons derived these pairs by rule from the database's reactions. Any PMIDs belong to those reactions, and may not test the pair.

MTMR3 catalyses a step that follows the step catalysed by PIK3C2A [PMID 7556092, 9043658, 9211928, 10358929, 11493657]; PIK3C2B [PMID 7556092, 9043658, 9211928, 10358929, 11493657]; PIK3C2G [PMID 7556092, 9043658, 9211928, 10358929, 11493657]; PIK3C3 [PMID 7556092, 9043658, 9211928, 10358929, 11493657]; PIK3CA [PMID 7556092, 9043658, 9211928, 10358929, 11493657]; PIK3CG [PMID 7556092, 9043658, 9211928, 10358929, 11493657]; PIP5K1A [PMID 7556092, 9660759, 10224048, 10358929, 11676921, 12118066 and 9 more]; PIP5K1B [PMID 7556092, 9660759, 10224048, 10358929, 11676921, 12118066 and 9 more]; PIP5K1C [PMID 7556092, 9660759, 10358929].
MTMR3 catalyses a step that precedes the step catalysed by PI4K2A [PMID 7556092, 9211928, 9367159, 10224048, 10358929, 11279162 and 14 more]; PI4KB [PMID 7556092, 9148941, 9211928, 9367159, 10358929, 11676921]; PIK3C2A [PMID 7556092, 9043658, 9211928, 10358929, 11493657]; PIK3C2B [PMID 7556092, 9043658, 9211928, 10358929, 11493657]; PIK3C2G [PMID 7556092, 9043658, 9211928, 10358929, 11493657]; PIK3C3 [PMID 7556092, 9043658, 9211928, 10358929, 11493657]; PIK3CA [PMID 7556092, 9043658, 9211928, 10358929, 11493657]; PIK3CG [PMID 7556092, 9043658, 9211928, 10358929, 11493657].
MTMR3 controls consumption of 1-phosphatidyl-1D-myo-inositol 3,5-bisphosphate(5-) [PMID 7556092, 10224048, 11676921, 12118066, 12646134, 14660569 and 7 more]; 1-phosphatidyl-1D-myo-inositol 5-phosphate(3-) [PMID 7556092].
MTMR3 controls production of 1-phosphatidyl-1D-myo-inositol 3,5-bisphosphate(5-) [PMID 7556092]; 1-phosphatidyl-1D-myo-inositol 5-phosphate(3-) [PMID 7556092, 10224048, 11676921, 12118066, 12646134, 14660569 and 7 more].